# hsa-miR-3616-5p

Organism: Mus musculus
Source: miRTarBase
Content: experimentally tested microRNA to target interactions; genes are those of the organism named

Weak evidence from HITS-CLIP聽, PMID 24038734 (3):
Zfp106, Map1b, Vav3
